Organism: Homo sapiens

Regulation collected from pathway and interaction resources:
1. Signalling regulators without a cited paper, each acts on [this gene product]: MAPK14 [PhosphoPoint]
2. AR (Androgen receptor) regulates transcription of [this gene product] [HTRIdb; PMID 20610535]
3. hsa-miR-1-3p targets the mRNA of [this gene product] [miRecords; PMID 15685193]

Intercellular roles and location: cell surface, extracellular, intracellular, plasma membrane, plasma membrane transmembrane, receptor, transmembrane, transporter

Target: SLC44A1
Identifier: Q8WWI5
Protein name: Choline transporter-like protein 1